Daci_4286 regulon
Delftia acidovorans SPH-1, RegPrecise 3

Regulator family: GntR/MocR
Regulator locus tag: Daci_4286
Regulog: Daci_4286 - Comamonadaceae
Regulator type: Transcription factor
Size: 1 genes in 1 operons
Method: comparative genomics reconstruction; positions are relative to the first gene's start codon

Regulated operons:
Operon PF00797
  Site: ATCTGTACAGG-(14)-TTCTGCTTATA-(7)-TGATGGCCCCG at -92 (score 10)
  PF00797 (Daci_4287): N-acetyltransferase
